Wars2 (MGI:MGI:1917810)
GO-CAM causal activity model. Organism: Mus musculus.

Annotated activities:
- Wars2 acts causally upstream of or within vasculogenesis [direct assay: PMID 16639024]
Other statements:
- Wars2 (located in mitochondrion (part of brain)) [high throughput direct assay: PMID 14651853]
- Wars2 (located in mitochondrion (part of liver)) [high throughput direct assay: PMID 14651853]
- Wars2 (located in mitochondrion (part of metanephros)) [high throughput direct assay: PMID 14651853]
- Wars2 (located in mitochondrion) [high throughput direct assay: PMID 18614015]